The tar pathway in S
Genomic characterization of ribitol teichoic acid synthesis in Staphylococcus aureus: genes, genomic organization and gene duplication. Ziliang Qian, et al. BMC Genomics. 2006;7:74-74. PMC1458327, F6

The tar pathway in S. aureus. The top panel is the tar pathway in B. subtilis W23 [1], In S. aureus The TarK in B. subtilis is either replaced by TarL or merged with TarL as a one step (bottom blocks).
